DOT1L (Homo sapiens): relations recorded in Comparative Toxicogenomics Database
This database curates links between chemicals and genes. Its gene-to-gene pairs are inferred by rule, often only because both genes are linked to the same chemical, so the cited papers may not show a direct effect.

DOT1L has its expression controlled by NOG [PMID 27188386].
DOT1L has its state changed by SLC10A1 [PMID 27129696, 32209977].
DOT1L is affected by 17beta-estradiol [PMID 31614463]; Arsenic [PMID 29161537]; FR900359 [PMID 37730182]; N(alpha)-methyl-L-tryptophan [PMID 31054353]; Oleacein [PMID 31150784]; aristolochic acid A [PMID 33212167]; benzo[a]pyrene [PMID 27901495]; bisphenol F [PMID 31601247]; cadmium atom [PMID 24376830]; caffeine [PMID 35688186]; cisplatin [PMID 27392435, 27594783]; copper(II) sulfate [PMID 19549813]; coumarin [PMID 35688186]; dicrotophos [PMID 28302478]; dorsomorphin [PMID 27188386]; fluorescein 5-isothiocyanate; fulvestrant [PMID 31601247]; hexadecanoic acid [PMID 28073184]; ozone [PMID 35430440]; sodium arsenite [PMID 25879800, 28589171, 29161537, 32844245]; sunitinib [PMID 31533062]; titanium dioxide [PMID 34973136]; trichostatin A [PMID 28542535]; valproic acid [PMID 26272509, 27188386, 29154799].